Pathway: phospholipid metabolism
Organism: Rhizobium johnstonii (strain DSM 114642 / LMG 32736 / 3841) (Rhizobium leguminosarum bv. viciae)

Class: Lipid metabolism

Member: Phosphate acyltransferase, gene plsX (RL1638), UniProt Q1MIS7, EC 2.3.1.274
  a fatty acyl-[ACP] + phosphate = an acyl phosphate + holo-[ACP] [RHEA:42292]
  Location: Cytoplasm
  Function: Catalyzes the reversible formation of acyl-phosphate (acyl-PO(4)) from acyl-[acyl-carrier-protein] (acyl-ACP). This enzyme utilizes acyl-ACP as fatty acyl donor, but not acyl-CoA.
  Evidence for the pathway: by sequence model
Member: Glycerol-3-phosphate acyltransferase 1, gene plsY1 (RL1737), UniProt Q1MIH8, EC 2.3.1.275
  an acyl phosphate + sn-glycerol 3-phosphate = a 1-acyl-sn-glycero-3-phosphate + phosphate [RHEA:34075]
  Location: Cell inner membrane; Multi-pass membrane protein
  Evidence for the pathway: by sequence model
Member: Glycerol-3-phosphate acyltransferase 2, gene plsY2 (RL2428), UniProt Q1MGK1, EC 2.3.1.275
  an acyl phosphate + sn-glycerol 3-phosphate = a 1-acyl-sn-glycero-3-phosphate + phosphate [RHEA:34075]
  Location: Cell inner membrane; Multi-pass membrane protein
  Evidence for the pathway: by sequence model
